MNXR194562: reaction in the MetaNetX namespace

Reaction: 3-(imidazol-5-yl)pyruvate (MNXM1103) + (2S)-2-aminobutanoate (MNXM17054) = L-histidine (MNXM1107769) + 2-oxobutanoate (MNXM159)
Mass and charge balanced.
Compounds:
- 3-(imidazol-5-yl)pyruvate (MNXM1103; chebi:58133), C6H5N2O3, charge -1, SMILES O=C([O-])C(=O)CC1=CN=CN1
- (2S)-2-aminobutanoate (MNXM17054; chebi:74359), C4H9NO2, charge 0, SMILES CC[C@H]([NH3+])C(=O)[O-]
- L-histidine (MNXM1107769; chebi:57595), C6H9N3O2, charge 0, SMILES [NH3+][C@@H](CC1=CNC=N1)C(=O)[O-]
- 2-oxobutanoate (MNXM159; chebi:16763), C4H5O3, charge -1, SMILES CCC(=O)C(=O)[O-]

The same reaction in each source database:
- Rhea 66124: 2-oxobutanoate + L-histidine = 3-(imidazol-5-yl)pyruvate + (2S)-2-aminobutanoate
